UMP biosynthesis via de novo pathway in Rhizopus oryzae (Mucormycosis agent) (Rhizopus arrhizus var. delemar)

Class: Pyrimidine metabolism

Sub-pathway: UMP from orotate
Step 2 of 2: Orotidine 5'-phosphate decarboxylase, gene pyrG, UniProt Q71HN5, EC 4.1.1.23
  orotidine 5'-phosphate + H(+) = UMP + CO2 [RHEA:11596]
